Biotin biosynthesis in Clostridium botulinum (strain ATCC 19397 / Type A)

Class: Cofactor biosynthesis

Sub-pathway: biotin from 7,8-diaminononanoate
Step 1 of 2: ATP-dependent dethiobiotin synthetase BioD, gene bioD (CLB_2199), UniProt A7FVS5, EC 6.3.3.3
  (7R,8S)-7,8-diammoniononanoate + CO2 + ATP = (4R,5S)-dethiobiotin + ADP + phosphate + 3 H(+) [RHEA:15805]
  Cofactors: Mg(2+)
  Location: Cytoplasm
  Evidence for the pathway: by sequence model
Step 2 of 2: Biotin synthase, gene bioB (CLB_2200), UniProt A7FVS6, EC 2.8.1.6
  (4R,5S)-dethiobiotin + (sulfur carrier)-SH + 2 reduced [2Fe-2S]-[ferredoxin] + 2 S-adenosyl-L-methionine = (sulfur carrier)-H + biotin + 2 5'-deoxyadenosine + 2 L-methionine + 2 oxidized [2Fe-2S]-[ferredoxin] [RHEA:22060]
  Cofactors: [4Fe-4S] cluster, [2Fe-2S] cluster
  Function: Catalyzes the conversion of dethiobiotin (DTB) to biotin by the insertion of a sulfur atom into dethiobiotin via a radical-based mechanism.
  Evidence for the pathway: by sequence model
